Pathway figure: Neutralization of the interleukin-12/interleukin-23 pathways associated with T-cell activation and differentiation
Paper: Interleukin 12/interleukin 23 pathway: Biological basis and therapeutic effect in patients with Crohn's disease. Ioanna Aggeletopoulou, et al. World J Gastroenterol. 2018 Sep 28;24(36):4093-4103. PMC6158482, F1
Candidate Homo sapiens genes, from OCR of the figure and alias matching: IL12RB2, IL23R, IL12RB1, TH

Caption: Neutralization of the interleukin-12/interleukin-23 pathways associated with T-cell activation and differentiation. A: In inflamed tissue, bacterial stimulation can lead to the activation of dendritic cells and macrophages. This process results in the activation of T cells and the secretion of inflammatory cytokines such as IL-12 and IL-23. The binding of IL-12 in its receptor, which is composed of IL-12R-β1 and IL-12R-β2 results in the preferential T cell differentiation into Th1 cells, promoting the Th1 cell response and secreting cytokines such as IFN-γ and TNF. The binding of IL-23 in its receptor, which is composed of IL-12R-β1 and IL-23R results in the preferential induction of T cells into Th17 cells, inducing Th17 cell response and secreting cytokines such as IL-17 and IL-22; B: The use of a monoclonal antibody against the common subunit of IL-12 and IL-23 (IL-12/23p40) that selectively targets both IL-23 and IL-12 cytokines, disrupts their mediated signaling pathway and cytokine cascade, through the prevention of these cytokines’ interaction with their shared cell-surface receptor, IL-12R-β1. This process results in the inhibition of IL-12 and IL-23 signaling and further activation of Th1 and Th17 phenotypes. IL: Interleukin; IFN: Interferon; TNF: Tumor necrosis factor.
